tRNA-Holder (cpd28567) in ModelSEED biochemistry

formula C15H21O19P3R5, charge -3; SMILES *O[C@H]1[C@@H](O)[C@H](*)O[C@@H]1COP(=O)([O-])O[C@H]1[C@@H](O)[C@H](*)O[C@@H]1COP(=O)([O-])O[C@H]1[C@@H](O)[C@H](*)O[C@@H]1COP(=O)([O-])O*

MetaCyc tRNA-Holder

Formed in:
- tRNA-precursors <=> Nucleoside-Monophosphates + tRNA-Holder (rxn17799, EC 3.1.13.5)
- tRNA-precursors <=> Ribonucleotides + tRNA-Holder (rxn17837, EC 3.1.26.7)
- H2O + N-Substituted-Aminoacyl-tRNA <=> N-Substituted-Amino-Acids + tRNA-Holder (rxn19162, EC 3.1.1.29)
- Charged-LEU-tRNAs + General-Protein-Substrates <=> L-leucyl-protein + tRNA-Holder (rxn20030, EC 2.3.2.6)
- AminoAcyl-tRNAs + Peptidyl-tRNAs <=> Peptidyl-AminoAcyl-tRNAs + tRNA-Holder (rxn20518, EC 2.3.2.12)
Consumed in:
- S-Adenosyl-L-methionine + tRNA-Holder <=> S-Adenosyl-homocysteine + tRNA-Containing-5MeAminoMe-2-ThioU (rxn17424, EC 2.1.1.61)
- DMAPP + tRNA-Holder <=> PPi + tRNA-Containing-6Isopentenyladenosine (rxn26375, EC 2.5.1.75)
- S-Adenosyl-L-methionine + tRNA-Holder <=> S-Adenosyl-homocysteine + tRNAs-Containing-N6-Methyladenine (rxn27387, EC 2.1.1.55)
- S-Adenosyl-L-methionine + tRNA-Holder <=> S-Adenosyl-homocysteine + tRNA containing N1-methyladenine (rxn29927, EC 2.1.1.36)
- S-Adenosyl-L-methionine + tRNA-Holder <=> S-Adenosyl-homocysteine + tRNA containing 5-methylcytosine (rxn29930, EC 2.1.1.29)
- S-Adenosyl-L-methionine + tRNA-Holder <=> S-Adenosyl-homocysteine + tRNA containing N1-methylguanine (rxn29931, EC 2.1.1.31)
- S-Adenosyl-L-methionine + tRNA-Holder <=> S-Adenosyl-homocysteine + tRNA containing N2-methylguanine (rxn29932, EC 2.1.1.32)
- S-Adenosyl-L-methionine + tRNA-Holder <=> S-Adenosyl-homocysteine + tRNAs-with-N7-methyl-guanine (rxn38815, EC 2.1.1.33)